SIKE1 (suppressor of IKBKE 1)
Signalling relations curated in SPIKE. Organism: Homo sapiens.

Upstream: ATM regulates (effect not stated) SIKE1 by phosphorylation [Matsuoka 2007, PMID 17525332]
Interacts with: TRAF3IP3 (IP) [PMID 18782753]